Ptpn6: innate immunity interactions
Curated in InnateDB. Organism: Mus musculus.

Cd300lf physically associates with Ptpn6 (physical association). anti tag coimmunoprecipitation, pro-b cell, peripheral blood, PMID 19561101
Fcgr2b physically associates with Ptpn6 (physical association; Fcgr2b DNA). anti bait coimmunoprecipitation, mononuclear cell, bone marrow, PMID 17949802
Lilrb3 physically associates with Ptpn6 (physical association). anti bait coimmunoprecipitation, B cell, peritoneal, PMID 19687229; anti bait coimmunoprecipitation, thymocyte, PMID 19684158
Lilrb3, Ptpn6, Hck forms a complex (complex assembly). anti bait coimmunoprecipitation, eosinophils, spleen, PMID 18316626
Lilrb3, Ptpn6, and Lyn forms a complex (complex assembly). anti bait coimmunoprecipitation, macrophage, bone marrow, PMID 19687229
Lilrb3, Ptpn6, and Ptpn11 forms a complex (complex assembly). anti bait coimmunoprecipitation, macrophage, PMID 20398663; anti bait coimmunoprecipitation, eosinophils, spleen, PMID 18316626
Ms4a2 physically associates with Ptpn6 (physical association; Ms4a2 DNA). pull down, mononuclear cell, bone marrow, PMID 15355979
Ptpn6 phosphorylates NFAT5 (phosphorylation reaction; NFAT5 as enzyme target, Ptpn6 as enzyme). in-gel kinase assay, PMID 20351292
Shc1 physically associates with Ptpn6 (physical association). anti bait coimmunoprecipitation, fibroblast, basophilic leukemia cell line, PMID 17579026